SynGO synapse annotation of Mpp2
Organism: Mus musculus
Type: Gene Ontology causal activity model
Rationale: MPP2 is a synaptic MAGUK protein that localizes to the postsynaptic density of dendritic spines on CA1 pyramidal neurons. Fig. 3C-D. Pre-embedding immuno-gold electron microscopy (iEM) analysis in the stratum radiatum of the CA1 region of the hippocampus showed MPP2 localizes primarily to dendritic spines (84%) versus in dendrites. The majority of MPP2 immunoparticles detected in either compartment were found along the plasma membrane (84% of MPP2 in spines and 65% of MPP2 in dendrites). Post-embedding iEM showed showed significant labeling of MPP2 in the post-synaptic densities of dendritic spines. MPP2 was not detected in stratum pyramidale or in presynaptic terminals. Fig. 5. Validation of MPP2-shRNA knockdown and specificity of MPP2 antibody using pre-embedding iEM was performed on hippocampal sections from MPP2 shRNA-transfected animals. MPP2 particles in spines and dendrites were significantly reduced in MPP2-knockdown neurons compared control, untransfected cells (81% and 78%, respectively). - Based on the predicted lipid anchor of the protein, the "anchored component of ... membrane" term was chosen.. Experimental description: Slice preparation- Hippocampal slices were prepared from 4- to 5-week-old C57BL/6J mice. Proteomic analysis of MPP2 from rat brain was performed as described previously (Schwenk et al., 2012; Schwenk et al., 2010; Bildl et al., 2012). Briefly, affinity-purifications (APs) with anti-MPP2a, anti-MPP2b, and pre-immunization immunoglobulins (IgG) were performed on RAT brain membrane fractions MPP2 shRNAs were designed using an online algorithm (http://sirna.wi.mit.edu). Two sequences targeting the 3'UTR of mouse Mpp2 mRNA (NM_016695; 1811-1833; 3620-3642).... For rescuing MPP2 knockdown, the MPP2 shRNA plasmids (GFP) were co-transfected with a plasmid expressing the MPP2 coding sequence, ... To generate antibodies to MPP2, rabbits were immunized with synthetic peptides representing amino acids 116-145 and 480-507 of mouse MPP2 (NP_057904). In utero electroporation - Timed-pregnant mice were anesthetized...

Annotated activities:
1. activity of Mpp2 [electron microscopy, immunodetection assay: PMID 26880549]
   occurs in: postsynaptic density membrane (part of glutamatergic synapse (part of hippocampal formation)) [PMID 26880549]

Gene products: Mpp2